ECHS1: pathway-derived functional interactions
Reactome functional interaction network. Organism: Homo sapiens.

- ECHS1 is acted on by [expression control] BRCA1.